L-serine biosynthesis in Escherichia coli O6:H1 (strain CFT073 / ATCC 700928 / UPEC)

Class: Amino-acid biosynthesis

Sub-pathway: L-serine from 3-phospho-D-glycerate
Step 1 of 3: D-3-phosphoglycerate dehydrogenase, gene serA (c3494), UniProt P0A9T1, EC 1.1.1.95, 1.1.1.399
  (2R)-3-phosphoglycerate + NAD(+) = 3-phosphooxypyruvate + NADH + H(+) [RHEA:12641]
  (R)-2-hydroxyglutarate + NAD(+) = 2-oxoglutarate + NADH + H(+) [RHEA:49612]
  Regulation: In bacteria displays feedback inhibition by L-serine.
  Function: Catalyzes the reversible oxidation of 3-phospho-D-glycerate to 3-phosphonooxypyruvate, the first step of the phosphorylated L-serine biosynthesis pathway. Also catalyzes the reversible oxidation of 2-hydroxyglutarate to 2-oxoglutarate.
Step 2 of 3: Phosphoserine aminotransferase, gene serC (c1045), UniProt Q8FJB7, EC 2.6.1.52
  O-phospho-L-serine + 2-oxoglutarate = 3-phosphooxypyruvate + L-glutamate [RHEA:14329]
  4-(phosphooxy)-L-threonine + 2-oxoglutarate = (R)-3-hydroxy-2-oxo-4-phosphooxybutanoate + L-glutamate [RHEA:16573]
  Cofactors: pyridoxal 5'-phosphate
  Location: Cytoplasm
  Function: Catalyzes the reversible conversion of 3-phosphohydroxypyruvate to phosphoserine and of 3-hydroxy-2-oxo-4-phosphonooxybutanoate to phosphohydroxythreonine.
  Evidence for the pathway: by sequence model
